A biochemical reaction

Equation:
2-Phospho-D-glycerate + H2O <=> D-Glycerate + Orthophosphate

Compounds:
  H2O (C00001, H2O)
  Orthophosphate (C00009, H3PO4)
  D-Glycerate (C00258, C3H6O4)
  2-Phospho-D-glycerate (C00631, C3H7O7P)

Substrate-product pairs:
  D-Glycerate / 2-Phospho-D-glycerate (RC00428)

This reaction is D-glycerate-2-phosphate phosphohydrolase.
KEGG reaction R01748

Enzymes:
  phosphoglycerate phosphatase (EC 3.1.3.20)

Cross-references:
  RHEA: 21159
